Curated chemical-gene interactions, Comparative Toxicogenomics Database (part 7 of 18)
Organism: Homo sapiens

- Tamoxifen inhibits the reaction [the compound results in decreased activity of [KCNMA1 protein binds to KCNMB1 protein]] (PMID 21413024)
- Tetraethylammonium promotes the reaction [the compound results in decreased activity of [KCNMA1 protein binds to KCNMB1 protein]] (PMID 21413024)
- [the compound co-treated with Deferoxamine] results in increased expression of KDR mRNA (PMID 33962019)
- Melatonin inhibits the reaction [[the compound co-treated with Deferoxamine] results in increased expression of KDR mRNA] (PMID 33962019)
- solanesol inhibits the reaction [the compound results in increased expression of KEAP1 mRNA] (PMID 37586544)
- solanesol inhibits the reaction [the compound results in increased expression of KEAP1 protein] (PMID 37586544)
- [the compound co-treated with TGFB1 protein] results in decreased expression of KRT20 protein (PMID 21829520)
- MAPK14 protein promotes the reaction [[the compound co-treated with TGFB1 protein] results in decreased expression of KRT20 protein] (PMID 21829520)
- MAPK14 protein promotes the reaction [the compound results in decreased expression of KRT20 mRNA] (PMID 21829520)
- MAPK14 protein promotes the reaction [the compound results in decreased expression of KRT20 protein] (PMID 21829520)
- [Oxygen deficiency co-treated with the compound deficiency] results in increased expression of LAMP2 protein (PMID 21392095)
- the compound affects the reaction [Fusaric Acid results in increased expression of LDHA mRNA] (PMID 31654802)
- Panax notoginseng extract inhibits the reaction [the compound results in increased activity of LDHA protein] (PMID 35385194)
- LDHB protein affects the metabolism of the compound (PMID 23437403)
- the compound promotes the reaction [LEP protein results in increased chemical synthesis of Reactive Oxygen Species] (PMID 11342529)
- LEP protein promotes the reaction [the compound results in increased chemical synthesis of Reactive Oxygen Species] (PMID 11342529)
- LPL protein promotes the reaction [Fatty Acids results in increased uptake of the compound] (PMID 20628023)
- U 0126 inhibits the reaction [the compound deficiency results in increased expression of MAP1LC3B protein modified form] (PMID 34580807)
- [MAP2K6 gene mutant form results in increased activity of MAP2K6 protein] which results in increased susceptibility to the compound (PMID 27278863, 27278863)
- [MAP3K1 gene mutant form results in increased activity of MAP3K1 protein] which results in increased susceptibility to the compound (PMID 27278863, 27278863)
- the compound results in increased phosphorylation of and results in increased activity of MAP3K5 protein (PMID 16731828)
- 2-(2-amino-3-methoxyphenyl)-4H-1-benzopyran-4-one inhibits the reaction [Phytic Acid inhibits the reaction [the compound results in increased phosphorylation of MAPK1 protein]] (PMID 38000455)
- 4,4',4''-(4-propyl-((1)H)-pyrazole-1,3,5-triyl) tris-phenol inhibits the reaction [the compound results in increased phosphorylation of MAPK1 protein] (PMID 20962025)
- Catechin inhibits the reaction [the compound results in increased phosphorylation of MAPK1 protein] (PMID 19557821)
- epigallocatechin gallate inhibits the reaction [the compound results in increased phosphorylation of MAPK1 protein] (PMID 19557821)
- EUK-134 inhibits the reaction [the compound results in increased phosphorylation of MAPK1 protein] (PMID 20962025)
- Fulvestrant inhibits the reaction [4,4',4''-(4-propyl-((1)H)-pyrazole-1,3,5-triyl) tris-phenol inhibits the reaction [the compound results in increased phosphorylation of MAPK1 protein]] (PMID 20962025)
- the compound deficiency results in increased expression of and results in increased phosphorylation of MAPK1 protein (PMID 34580807)
- the compound promotes the reaction [Bupivacaine results in increased phosphorylation of MAPK1 protein] (PMID 34060177)
- the compound results in increased phosphorylation of and results in increased activity of MAPK1 protein (PMID 22162761)
- Heparin analog inhibits the reaction [the compound results in increased phosphorylation of MAPK1 protein] (PMID 18057711)
- Luteolin inhibits the reaction [the compound results in increased phosphorylation of MAPK1 protein] (PMID 19557821)
- MIR1231 inhibits the reaction [the compound results in increased phosphorylation of MAPK1 protein] (PMID 38156429)
- Phytic Acid inhibits the reaction [the compound results in increased phosphorylation of MAPK1 protein] (PMID 38000455)
- Quercetin inhibits the reaction [the compound results in increased phosphorylation of MAPK1 protein] (PMID 19557821)
- Resveratrol inhibits the reaction [the compound results in increased phosphorylation of MAPK1 protein] (PMID 38156429)
- Rutin inhibits the reaction [the compound results in increased phosphorylation of MAPK1 protein] (PMID 19557821)
- Tetradecanoylphorbol Acetate inhibits the reaction [the compound deficiency results in increased activity of MAPK1 protein] (PMID 17309078)
- MAPK14 protein promotes the reaction [[the compound co-treated with TGFB1 protein] results in increased expression of VIM protein] (PMID 21829520)
- MAPK14 protein promotes the reaction [the compound results in increased expression of SNAI1 mRNA] (PMID 21829520)
- MAPK14 protein promotes the reaction [the compound results in increased expression of VIM mRNA] (PMID 21829520)
- Tetradecanoylphorbol Acetate inhibits the reaction [the compound deficiency results in increased activity of MAPK14 protein] (PMID 17309078)
- 2-(2-amino-3-methoxyphenyl)-4H-1-benzopyran-4-one inhibits the reaction [Phytic Acid inhibits the reaction [the compound results in increased phosphorylation of MAPK3 protein]] (PMID 38000455)
- 4,4',4''-(4-propyl-((1)H)-pyrazole-1,3,5-triyl) tris-phenol inhibits the reaction [the compound results in increased phosphorylation of MAPK3 protein] (PMID 20962025)
- Catechin inhibits the reaction [the compound results in increased phosphorylation of MAPK3 protein] (PMID 19557821)
- epigallocatechin gallate inhibits the reaction [the compound results in increased phosphorylation of MAPK3 protein] (PMID 19557821)
- EUK-134 inhibits the reaction [the compound results in increased phosphorylation of MAPK3 protein] (PMID 20962025)
- Fulvestrant inhibits the reaction [4,4',4''-(4-propyl-((1)H)-pyrazole-1,3,5-triyl) tris-phenol inhibits the reaction [the compound results in increased phosphorylation of MAPK3 protein]] (PMID 20962025)
- the compound deficiency results in increased expression of and results in increased phosphorylation of MAPK3 protein (PMID 34580807)
- the compound promotes the reaction [Bupivacaine results in increased phosphorylation of MAPK3 protein] (PMID 34060177)
- the compound results in increased phosphorylation of and results in increased activity of MAPK3 protein (PMID 22162761)
- Heparin analog inhibits the reaction [the compound results in increased phosphorylation of MAPK3 protein] (PMID 18057711)
- Luteolin inhibits the reaction [the compound results in increased phosphorylation of MAPK3 protein] (PMID 19557821)
- MIR1231 inhibits the reaction [the compound results in increased phosphorylation of MAPK3 protein] (PMID 38156429)
- Phytic Acid inhibits the reaction [the compound results in increased phosphorylation of MAPK3 protein] (PMID 38000455)
- Quercetin inhibits the reaction [the compound results in increased phosphorylation of MAPK3 protein] (PMID 19557821)
- Resveratrol inhibits the reaction [the compound results in increased phosphorylation of MAPK3 protein] (PMID 38156429)
- Rutin inhibits the reaction [the compound results in increased phosphorylation of MAPK3 protein] (PMID 19557821)
- Tetradecanoylphorbol Acetate inhibits the reaction [the compound deficiency results in increased activity of MAPK3 protein] (PMID 17309078)
- Anisomycin inhibits the reaction [rutecarpine inhibits the reaction [the compound results in increased phosphorylation of MAPK8 protein]] (PMID 36928891)
- the compound deficiency results in increased activity of and results in increased phosphorylation of MAPK8 protein (PMID 14505347)
- rutecarpine inhibits the reaction [the compound results in increased phosphorylation of MAPK8 protein] (PMID 36928891)
- MAPT protein mutant form results in increased abundance of the compound (PMID 39172838)
- PF-06840003 inhibits the reaction [MAPT protein mutant form results in increased abundance of the compound] (PMID 39172838)
- Quercetin inhibits the reaction [the compound results in increased expression of MCP1 mRNA] (PMID 20542118)
- [the compound co-treated with Deferoxamine] results in increased expression of MFF mRNA (PMID 33962019)
- Melatonin inhibits the reaction [[the compound co-treated with Deferoxamine] results in increased expression of MFF mRNA] (PMID 33962019)
- [the compound co-treated with Deferoxamine] results in decreased expression of MFN2 mRNA (PMID 33962019)
- Melatonin affects the reaction [[the compound co-treated with Deferoxamine] results in decreased expression of MFN2 mRNA] (PMID 33962019)
- [the compound co-treated with Deferoxamine] results in increased expression of MIEF2 mRNA (PMID 33962019)
- Melatonin inhibits the reaction [[the compound co-treated with Deferoxamine] results in increased expression of MIEF2 mRNA] (PMID 33962019)
- MIR106B inhibits the reaction [the compound results in increased expression of PTEN protein] (PMID 38088496)
- Resveratrol inhibits the reaction [the compound results in increased expression of MIR122 mRNA] (PMID 38156429)
- MIR1231 inhibits the reaction [the compound results in increased expression of TNF protein] (PMID 38156429)
- MIR1231 inhibits the reaction [the compound results in increased phosphorylation of RAF1 protein] (PMID 38156429)
- Resveratrol inhibits the reaction [the compound results in decreased expression of MIR1231 mRNA] (PMID 38156429)
- MIR142 affects the reaction [TAOK1 mRNA alternative form affects the reaction [the compound results in increased secretion of TNF protein]] (PMID 38124441)
- MIR142 inhibits the reaction [the compound results in increased expression of SOX6 protein] (PMID 38124441)
- MIR142 inhibits the reaction [the compound results in increased secretion of TNF protein] (PMID 38124441)
- SOX6 protein inhibits the reaction [MIR142 inhibits the reaction [the compound results in increased secretion of TNF protein]] (PMID 38124441)
- TAOK1 mRNA alternative form affects the reaction [the compound results in decreased expression of MIR142 mRNA] (PMID 38124441)
- Polyphenols inhibits the reaction [the compound results in increased expression of MIR146A mRNA] (PMID 21682256)
- MIR217 mRNA inhibits the reaction [the compound results in increased secretion of TNF protein] (PMID 33283391)
- MIR23B mRNA results in decreased import of the compound (PMID 34418280)
- Resveratrol inhibits the reaction [the compound results in increased expression of MIR3175 mRNA] (PMID 38156429)
- Resveratrol inhibits the reaction [the compound results in decreased expression of MIR3185 mRNA] (PMID 38156429)
- Resveratrol inhibits the reaction [the compound results in increased expression of MIR3613 mRNA] (PMID 38156429)
- Resveratrol inhibits the reaction [the compound results in increased expression of MIR378H mRNA] (PMID 38156429)
- Resveratrol inhibits the reaction [the compound results in increased expression of MIR4433A mRNA] (PMID 38156429)
- Resveratrol inhibits the reaction [the compound results in decreased expression of MIR4505 mRNA] (PMID 38156429)
- Resveratrol inhibits the reaction [the compound results in decreased expression of MIR4674 mRNA] (PMID 38156429)
- Resveratrol inhibits the reaction [the compound results in decreased expression of MIR4689 mRNA] (PMID 38156429)
- Resveratrol inhibits the reaction [the compound results in decreased expression of MIR4707 mRNA] (PMID 38156429)
- Resveratrol inhibits the reaction [the compound results in decreased expression of MIR4741 mRNA] (PMID 38156429)
- Resveratrol inhibits the reaction [the compound results in decreased expression of MIR5189 mRNA] (PMID 38156429)
- Resveratrol inhibits the reaction [the compound results in increased expression of MIR664B mRNA] (PMID 38156429)
- Resveratrol inhibits the reaction [the compound results in decreased expression of MIR6789 mRNA] (PMID 38156429)
- Resveratrol inhibits the reaction [the compound results in decreased expression of MIR6850 mRNA] (PMID 38156429)
- Resveratrol inhibits the reaction [the compound results in increased expression of MIR7110 mRNA] (PMID 38156429)
- [cobaltous chloride co-treated with the compound] results in increased expression of MKI67 mRNA (PMID 25192544)
- [cobaltous chloride co-treated with the compound] results in increased expression of MKI67 protein (PMID 25192544)
- scutellarin inhibits the reaction [[cobaltous chloride co-treated with the compound] results in increased expression of MKI67 mRNA] (PMID 25192544)
- scutellarin inhibits the reaction [[cobaltous chloride co-treated with the compound] results in increased expression of MKI67 protein] (PMID 25192544)
- pyrrolidine dithiocarbamic acid inhibits the reaction [the compound affects the localization of MLXIP protein] (PMID 33930463)
- RELA protein affects the reaction [the compound affects the localization of MLXIP protein] (PMID 33930463)
- SRI protein inhibits the reaction [the compound affects the localization of MLXIP protein] (PMID 33930463)
- isoangustone A inhibits the reaction [the compound results in decreased expression of MMP14 protein] (PMID 21367880)
- the compound promotes the reaction [Air Pollutants results in increased activity of MMP2 protein] (PMID 26179980)
- the compound promotes the reaction [Air Pollutants results in increased expression of MMP2 mRNA] (PMID 26179980)
- the compound promotes the reaction [Particulate Matter results in increased activity of MMP2 protein] (PMID 26179980)
- the compound promotes the reaction [Particulate Matter results in increased expression of MMP2 mRNA] (PMID 26179980)
- SB 203580 inhibits the reaction [the compound promotes the reaction [Air Pollutants results in increased activity of MMP2 protein]] (PMID 26179980)
- SB 203580 inhibits the reaction [the compound promotes the reaction [Particulate Matter results in increased activity of MMP2 protein]] (PMID 26179980)
- [the compound co-treated with Resveratrol] results in decreased expression of MMP9 mRNA (PMID 24064760)
- the compound promotes the reaction [Air Pollutants results in increased activity of MMP9 protein] (PMID 26179980)
- the compound promotes the reaction [Air Pollutants results in increased expression of MMP9 mRNA] (PMID 26179980)
- the compound promotes the reaction [PARP1 protein binds to MMP9 promoter] (PMID 28478229)
- the compound promotes the reaction [Particulate Matter results in increased activity of MMP9 protein] (PMID 26179980)
- the compound promotes the reaction [Particulate Matter results in increased expression of MMP9 mRNA] (PMID 26179980)
- the compound promotes the reaction [RELA protein binds to MMP9 promoter] (PMID 28478229)
- N-(oxo-5,6-dihydrophenanthridin-2-yl)-N,N-dimethylacetamide hydrochloride inhibits the reaction [the compound promotes the reaction [RELA protein binds to MMP9 promoter]] (PMID 28478229)
- N-(oxo-5,6-dihydrophenanthridin-2-yl)-N,N-dimethylacetamide hydrochloride inhibits the reaction [the compound results in increased expression of MMP9 mRNA] (PMID 28478229)
- PARP1 protein affects the reaction [the compound promotes the reaction [RELA protein binds to MMP9 promoter]] (PMID 28478229)
- PARP1 protein affects the reaction [the compound results in increased expression of MMP9 mRNA] (PMID 28478229)
- SB 203580 inhibits the reaction [the compound promotes the reaction [Air Pollutants results in increased activity of MMP9 protein]] (PMID 26179980)
- SB 203580 inhibits the reaction [the compound promotes the reaction [Particulate Matter results in increased activity of MMP9 protein]] (PMID 26179980)
- SIRT1 protein inhibits the reaction [the compound promotes the reaction [PARP1 protein binds to MMP9 promoter]] (PMID 28478229)
- the compound inhibits the reaction [Cadmium results in increased expression of MT1A mRNA] (PMID 39191366)
- the compound inhibits the reaction [Cadmium results in increased expression of MT2A mRNA] (PMID 39191366)
- [the compound promotes the reaction [MTOR protein binds to YY1 protein]] which results in increased expression of YY1 protein (PMID 35445903)
- the compound affects the reaction [Dexamethasone results in increased expression of MYC mRNA] (PMID 2558650)
- the compound affects the reaction [Tetradecanoylphorbol Acetate results in increased expression of MYC mRNA] (PMID 2558650)
- MYLK protein inhibits the reaction [Telmisartan inhibits the reaction [the compound results in decreased expression of OCLN mRNA]] (PMID 34464088)
- Telmisartan inhibits the reaction [the compound results in increased expression of MYLK mRNA] (PMID 34464088)
- Telmisartan inhibits the reaction [the compound results in increased expression of MYLK protein] (PMID 34464088)
- Diazoxide inhibits the reaction [the compound results in increased secretion of NAMPT protein] (PMID 23536823)
- Nifedipine inhibits the reaction [the compound results in increased secretion of NAMPT protein] (PMID 23536823)
- [2-amino-1-methyl-6-phenylimidazo(4,5-b)pyridine affects the activity of NAT2 polymorphism] which affects the chemical synthesis of the compound (PMID 37423373)
- [2-amino-3,4-dimethylimidazo(4,5-f)quinoline affects the activity of NAT2 polymorphism] which affects the chemical synthesis of the compound (PMID 37423373)
- [2-amino-3,8-dimethylimidazo(4,5-f)quinoxaline affects the activity of NAT2 polymorphism] which affects the chemical synthesis of the compound (PMID 37423373)
- acetovanillone inhibits the reaction [the compound results in increased expression of and results in increased activity of NCF1 protein] (PMID 19878672)
- bisindolylmaleimide I inhibits the reaction [the compound affects the localization of NCF1 protein] (PMID 17916771)
- the compound results in increased expression of and results in increased activity of NCF1 protein (PMID 19878672)
- manganese(III)-tetrakis(4-benzoic acid)porphyrin inhibits the reaction [the compound results in increased expression of NCF1 protein] (PMID 18088078)
- PRKAA1 protein affects the reaction [Rosiglitazone inhibits the reaction [the compound affects the localization of NCF1 protein]] (PMID 17916771)
- Rosiglitazone inhibits the reaction [the compound affects the localization of NCF1 protein] (PMID 17916771)
- the compound promotes the reaction [NCOR1 protein binds to SRI promoter] (PMID 33930463)
- NCOR1 protein affects the reaction [the compound results in decreased expression of SRI protein] (PMID 33930463)
- benzyloxycarbonylleucyl-leucyl-leucine aldehyde promotes the reaction [the compound results in increased expression of NFE2L1 protein] (PMID 33838154)
- the compound promotes the reaction [benzyloxycarbonylleucyl-leucyl-leucine aldehyde results in increased expression of NFE2L1 protein] (PMID 33838154)
- 2-(4-morpholinyl)-8-phenyl-4H-1-benzopyran-4-one inhibits the reaction [spiraeoside inhibits the reaction [the compound results in decreased expression of NFE2L2 protein]] (PMID 32602595)
- 2-chloro-5-nitrobenzanilide inhibits the reaction [Rosiglitazone inhibits the reaction [the compound results in decreased expression of NFE2L2 protein]] (PMID 21333731)
- benzyloxycarbonylleucyl-leucyl-leucine aldehyde promotes the reaction [the compound results in increased expression of NFE2L2 protein] (PMID 33838154)
- [imeglimin co-treated with the compound] promotes the reaction [Thapsigargin results in increased expression of NFE2L2 mRNA] (PMID 34588186)
- NFE2L2 mutant form inhibits the reaction [Berberine inhibits the reaction [the compound results in increased abundance of Reactive Oxygen Species]] (PMID 23954465)
- [Oxygen co-treated with the compound] inhibits the reaction [[Oxygen deficiency co-treated with the compound deficiency] results in decreased expression of NFE2L2 protein] (PMID 28400208)
- [Oxygen deficiency co-treated with the compound deficiency] results in decreased expression of NFE2L2 protein (PMID 28400208)
- Particulate Matter inhibits the reaction [[Oxygen co-treated with the compound] inhibits the reaction [[Oxygen deficiency co-treated with the compound deficiency] results in decreased expression of NFE2L2 protein]] (PMID 28400208)
- Phytic Acid inhibits the reaction [the compound results in decreased expression of NFE2L2 protein] (PMID 38000455)
- Rosiglitazone inhibits the reaction [the compound results in decreased expression of NFE2L2 protein] (PMID 21333731)
- solanesol inhibits the reaction [the compound results in decreased expression of NFE2L2 mRNA] (PMID 37586544)
- solanesol inhibits the reaction [the compound results in decreased expression of NFE2L2 protein] (PMID 37586544)
- spiraeoside inhibits the reaction [the compound results in decreased expression of NFE2L2 protein] (PMID 32602595)
- Vehicle Emissions inhibits the reaction [[Oxygen co-treated with the compound] inhibits the reaction [[Oxygen deficiency co-treated with the compound deficiency] results in decreased expression of NFE2L2 protein]] (PMID 28400208)
- [the compound results in increased susceptibility to sodium arsenite] which results in increased expression of NFKB1 mRNA (PMID 28264687)
- Polyphenols inhibits the reaction [the compound results in increased expression of NFKB1 mRNA] (PMID 21682256)
- 2-(2-amino-3-methoxyphenyl)-4H-1-benzopyran-4-one inhibits the reaction [the compound results in increased phosphorylation of NFKBIA protein] (PMID 19132243)
- Catechin inhibits the reaction [the compound results in increased degradation of and results in decreased expression of NFKBIA protein] (PMID 19557821)
- epigallocatechin gallate inhibits the reaction [the compound results in increased degradation of and results in decreased expression of NFKBIA protein] (PMID 19557821)
- the compound results in increased degradation of and results in decreased expression of NFKBIA protein (PMID 19557821)
- Luteolin inhibits the reaction [the compound results in increased degradation of and results in decreased expression of NFKBIA protein] (PMID 19557821)
- Quercetin inhibits the reaction [the compound results in increased degradation of and results in decreased expression of NFKBIA protein] (PMID 19557821)
- Rutin inhibits the reaction [the compound results in increased degradation of and results in decreased expression of NFKBIA protein] (PMID 19557821)
- SB 203580 inhibits the reaction [the compound results in increased phosphorylation of NFKBIA protein] (PMID 19132243)
- Berberine inhibits the reaction [the compound results in decreased expression of NGF protein] (PMID 23954465)
- Allopurinol inhibits the reaction [the compound results in increased expression of NLRP3 protein] (PMID 23647015)
- aucubin inhibits the reaction [[the compound co-treated with TGFB1 protein] results in increased expression of NLRP3 protein] (PMID 35961541)
- bellidifolin inhibits the reaction [[Oxygen deficiency co-treated with the compound deficiency] results in increased expression of NLRP3 protein] (PMID 37127800)
- [the compound co-treated with TGFB1 protein] results in increased expression of NLRP3 protein (PMID 35961541)
- Lipopolysaccharides inhibits the reaction [swietenine inhibits the reaction [the compound results in increased expression of NLRP3 protein]] (PMID 36066211)
- Lipopolysaccharides promotes the reaction [the compound results in increased expression of NLRP3 protein] (PMID 36066211)
- loganin inhibits the reaction [the compound results in increased expression of NLRP3 mRNA] (PMID 37473909)
- loganin inhibits the reaction [the compound results in increased expression of NLRP3 protein] (PMID 37473909)
- N-(1,2,3,5,6,7-hexahydro-S-indacen-4-ylcarbamoyl)-4-(2-hydroxy-2-propanyl)-2-furansulfonamide inhibits the reaction [the compound results in increased expression of NLRP3 protein] (PMID 36066211)
- N-(1,2,3,5,6,7-hexahydro-S-indacen-4-ylcarbamoyl)-4-(2-hydroxy-2-propanyl)-2-furansulfonamide promotes the reaction [swietenine inhibits the reaction [the compound results in increased expression of NLRP3 protein]] (PMID 36066211)
- [Oxygen deficiency co-treated with the compound deficiency] results in increased expression of NLRP3 protein (PMID 37127800)
- pyrrolidine dithiocarbamic acid inhibits the reaction [the compound results in increased expression of NLRP3 protein] (PMID 36066211)
- pyrrolidine dithiocarbamic acid promotes the reaction [swietenine inhibits the reaction [the compound results in increased expression of NLRP3 protein]] (PMID 36066211)
- Quercetin inhibits the reaction [the compound results in increased expression of NLRP3 protein] (PMID 23647015)
- swietenine inhibits the reaction [the compound results in increased expression of NLRP3 protein] (PMID 36066211)
- NNT protein affects the susceptibility to the compound (PMID 23504317)
- NNT protein results in decreased metabolism of the compound (PMID 23504317)
- Nitroprusside inhibits the reaction [the compound deficiency results in decreased expression of NOS1 protein] (PMID 17855661)
- SOD1 protein inhibits the reaction [the compound results in increased expression of NOS2 mRNA] (PMID 22425406)
- SOD1 protein inhibits the reaction [the compound results in increased expression of NOS2 protein] (PMID 22425406)
- 2-(4-morpholinyl)-8-phenyl-4H-1-benzopyran-4-one inhibits the reaction [Rosiglitazone inhibits the reaction [the compound results in decreased phosphorylation of NOS3 protein]] (PMID 19767878)
- 2-(4-morpholinyl)-8-phenyl-4H-1-benzopyran-4-one inhibits the reaction [Rosiglitazone inhibits the reaction [[the compound results in decreased phosphorylation of NOS3 protein] which results in increased abundance of Nitric Oxide]] (PMID 19767878)
- acetovanillone inhibits the reaction [the compound results in decreased expression of NOS3 protein] (PMID 19878672)
- cobaltiprotoporphyrin inhibits the reaction [the compound results in decreased expression of NOS3 protein] (PMID 19924377)
- the compound inhibits the reaction [6-chloro-2,3,4,9-tetrahydro-1H-carbazole-1-carboxamide results in decreased phosphorylation of NOS3 protein] (PMID 30431688)
- [the compound results in decreased phosphorylation of NOS3 protein] which results in increased abundance of Nitric Oxide (PMID 19767878)
- the compound results in increased expression of and results in increased activity of NOS3 protein (PMID 15490108)
- Nitroprusside inhibits the reaction [the compound deficiency results in decreased expression of NOS3 protein] (PMID 17855661)
- Resveratrol inhibits the reaction [the compound results in decreased expression of NOS3 mRNA] (PMID 20960276)
- Rosiglitazone inhibits the reaction [the compound results in decreased phosphorylation of NOS3 protein] (PMID 19767878)
- Rosiglitazone inhibits the reaction [[the compound results in decreased phosphorylation of NOS3 protein] which results in increased abundance of Nitric Oxide] (PMID 19767878)
- [salvianolic acid co-treated with the compound] inhibits the reaction [6-chloro-2,3,4,9-tetrahydro-1H-carbazole-1-carboxamide results in decreased phosphorylation of NOS3 protein] (PMID 30431688)
- salvianolic acid inhibits the reaction [the compound results in decreased phosphorylation of NOS3 protein] (PMID 30431688)
- SIRT1 protein affects the reaction [Resveratrol inhibits the reaction [the compound results in decreased expression of NOS3 mRNA]] (PMID 20960276)
- TRPM7 affects the reaction [the compound results in decreased expression of NOS3 protein] (PMID 24223965)
- U 0126 inhibits the reaction [TRPM7 affects the reaction [the compound results in decreased expression of NOS3 protein]] (PMID 24223965)
- Wortmannin inhibits the reaction [Rosiglitazone inhibits the reaction [the compound results in decreased phosphorylation of NOS3 protein]] (PMID 19767878)
- Wortmannin inhibits the reaction [Rosiglitazone inhibits the reaction [[the compound results in decreased phosphorylation of NOS3 protein] which results in increased abundance of Nitric Oxide]] (PMID 19767878)
- aucubin inhibits the reaction [[the compound co-treated with TGFB1 protein] results in increased expression of NOX4 protein] (PMID 35961541)
- [the compound co-treated with TGFB1 protein] results in increased expression of NOX4 protein (PMID 35961541)
- solanesol inhibits the reaction [the compound results in decreased expression of NQO1 mRNA] (PMID 37586544)
- solanesol inhibits the reaction [the compound results in decreased expression of NQO1 protein] (PMID 37586544)
- Allopurinol inhibits the reaction [the compound results in increased expression of NR1H3 protein] (PMID 23647015)

Compound: Glucose (MeSH D005947)
